# MDGA2 (MAM domain containing glycosylphosphatidylinositol anchor 2)

Organism: Homo sapiens
Source: CollecTRI2
Regulator class: other regulator or complex
Content: signed links from curated resources and from text mining of abstracts (ExTRI2); counts in brackets are statements of an increase or a decrease

Activated targets (2):
- TP53 (tumor protein p53): SIGNOR (2 up, 0 down); PMID 26206665
- CDKN1A (cyclin dependent kinase inhibitor 1A): SIGNOR (2 up, 0 down); PMID 26206665
